PNKP: innate immunity interactions
Curated in InnateDB. Organism: Homo sapiens.

APP interacts with PNKP (physical association). protein array, PMID 21832049
LYL1 interacts with PNKP (physical association; PNKP dna). chromatin immunoprecipitation array, lymphocyte, chronic myeloid leukemia cell line, PMID 18160048